HEY2: pathway-derived functional interactions
Reactome functional interaction network. Organism: Homo sapiens.

- HEY2 is functionally linked, without direction, to [same complex, shared input] ARNT, GATA4, GATA6, RUNX2.
- HEY2 is functionally linked, without direction, to [shared input] HIF1A.